A drug

## Properties
Formula: H2O(C2H4O)n

## Efficacy
Pharmaceutic aid (ointment base)

The drug described above: Macrogol 4000 (JP18)
KEGG drug D06421
Also called: Macrogol 4000 (TN)

## Classification
Anatomical Therapeutic Chemical (ATC) classification > A ALIMENTARY TRACT AND METABOLISM > A06 DRUGS FOR CONSTIPATION > A06A DRUGS FOR CONSTIPATION > A06AD Osmotically acting laxatives > A06AD15 Macrogol
Therapeutic category of drugs in Japan > 7  Agents not mainly for therapeutic purpose > 71  Dispensing medicines > 712  Ointment bases > 7123  Aqueous bases
Drugs listed in the Japanese Pharmacopoeia > Chemicals

## Comment
Therapeutic category: 7123
ATC code: A06AD15
Chemical structure group: DG00076
Product (DG00076): D06418<JP> D06419<JP> D06420<JP> D06421<JP>
Product (mixture): D11174<JP>

## Cross-references
CAS: 25322-68-3
PubChem: 47208077
LigandBox: D06421
NIKKAJI: J335.604C
